# RELA (RELA proto-oncogene, NF-kB subunit) (part 3 of 7)

Organism: Homo sapiens
Source: CollecTRI2
Regulator class: DNA-binding transcription factor
Content: signed links from curated resources and from text mining of abstracts (ExTRI2); counts in brackets are statements of an increase or a decrease

Activated targets, continued:
- IFNAR2: ExTRI2; PMID 37490192, 12221085
- HDAC7: ExTRI2, TRRUST; PMID 21243522, 35756932
- CD48: ExTRI2; PMID 7815555
- SLC2A3: ExTRI2 (7 up, 1 down); PMID 18391940, 23851016, 25578782, 23552737, 27187079, 21703319, 37134043
- BCCIP (BRCA2 and CDKN1A interacting protein): ExTRI2; PMID 18440304
- FUT5: ExTRI2 (2 up, 0 down); PMID 28973293
- CCNA2: ExTRI2 (3 up, 0 down); PMID 21764057, 36283853, 12640121
- PLAU: ExTRI2, HTRI, TRRUST, GEREDB, NTNU Curated, DoRothEA_A (112 up, 11 down); PMID 20018891, 18226221, 11689575, 17407600, 20352621, 10467400, 9914486, 20204677 and 93 more
- HOTAIR: ExTRI2 (2 up, 0 down); PMID 30353135, 30635945, 34887871, 31639408, 37967739, 33979709
- TAB1: ExTRI2; PMID 32858184
- DUOX2 (dual oxidase 2): ExTRI2 (9 up, 0 down); PMID 18523147, 23296709, 31548328, 24352801, 33658823, 22234502
- USP25: ExTRI2; PMID 27129230
- ARG2: ExTRI2; PMID 33483748
- CLSTN2: ExTRI2; PMID 17341303
- RCAN1: ExTRI2 (4 up, 1 down); PMID 24359503, 35204088, 17641395, 34332425
- CXCR3: ExTRI2 (5 up, 0 down); PMID 30177620, 15249208
- TNFSF13B: ExTRI2, CytReg (24 up, 2 down); PMID 16497967, 17869641, 23525857, 22015147, 21391737, 21596132, 33123136, 31240234 and 16 more
- SYT1: ExTRI2 (2 up, 0 down); PMID 37150983, 32555444
- CXCR4: ExTRI2, TRRUST, DoRothEA_A (89 up, 7 down); PMID 12690099, 16267013, 20068066, 20157762, 32881844, 29453972, 24511119, 25527973 and 69 more
- LPL: ExTRI2, TRRUST (3 up, 0 down); PMID 20200316, 17644777
- ENG: ExTRI2; PMID 30753095, 9845534
- MIR3151: ExTRI2; PMID 24736457
- HOXA10: ExTRI2; PMID 35553652
- MST1: ExTRI2; PMID 34318610
- WNT5A: ExTRI2; PMID 21035559, 35622188
- BID (BH3 interacting domain death agonist): ExTRI2 (2 up, 0 down); PMID 32268166, 18464930
- BCL2: ExTRI2, TRRUST, TFactS, IntAct, DoRothEA_A (266 up, 47 down); PMID 14978135, 18158998, 19259124, 20446017, 21503108, 15120608, 18031796, 18566231 and 460 more
- CCL17: ExTRI2, CytReg (40 up, 3 down); PMID 19122653, 33264064, 34208434, 32038772, 33652742, 18604255, 11306430, 28949055 and 29 more
- CAV1: ExTRI2, GEREDB (13 up, 2 down); PMID 18077459, 37048092, 19308997, 12213581, 36935311, 30707892, 27289030, 36327673 and 4 more
- APOBEC2 (apolipoprotein B mRNA editing enzyme catalytic subunit 2): ExTRI2; PMID 16427049
- TRAF4: ExTRI2 (4 up, 0 down); PMID 12354113, 18947405
- ANGPT1: ExTRI2 (2 up, 0 down); PMID 15694363, 22508858
- AGGF1: ExTRI2; PMID 29641288
- NPM1: ExTRI2; PMID 21660047
- LRRC32: ExTRI2 (2 up, 0 down); PMID 32499651
- SLC1A2: ExTRI2, NTNU Curated (16 up, 7 down); PMID 15660126, 22645130, 23955341, 21697367, 16573655, 18381653, 24277080, 31582965 and 13 more
- CDKN2B-AS1: ExTRI2; PMID 31691869, 31639408, 33979709, 34658787, 33093650, 36463340
- HRG: ExTRI2; PMID 32929358
- IL37: ExTRI2 (6 up, 0 down); PMID 25541254, 32104716, 29862305, 30425977, 28322860, 23050001, 28041935
- IL18: ExTRI2, TRRUST, CytReg, DoRothEA_A (43 up, 1 down); PMID 15963597, 17399992, 10227974, 30586414, 27082857, 12684057, 33790996, 20630610 and 31 more
- CDX2: ExTRI2, NTNU Curated (18 up, 3 down); PMID 12360479, 20303354, 16618413, 20443907, 24814920, 25427631, 20436219, 28460480 and 7 more
- IFIT1 (interferon induced protein with tetratricopeptide repeats 1): ExTRI2 (2 up, 0 down); PMID 25889446, 15767394
- DUSP1: ExTRI2 (5 up, 3 down); PMID 18508759, 22178882, 31376731, 22171160, 22330073, 21718312, 19553005, 23637839 and 1 more
- ASB4: ExTRI2; PMID 21506136
- IL12A: ExTRI2, TRRUST, CytReg, DoRothEA_A (16 up, 1 down); PMID 18690006, 20876114, 19122653, 19164128, 19185846, 22070873, 17982049, 17579043 and 8 more
- SLC51B: ExTRI2; PMID 26867564
- TIMD4: ExTRI2 (2 up, 0 down); PMID 32020709
- IL18BP: ExTRI2; PMID 20131228
- PSMB5: ExTRI2; PMID 36915576
- FABP4: ExTRI2 (7 up, 1 down); PMID 37553521, 11108735, 26687459, 23048071, 36070137, 26492950, 21406501
- NORAD (non-coding RNA activated by DNA damage): ExTRI2; PMID 35412486
- PRKCD: ExTRI2 (7 up, 2 down); PMID 22009151, 16483929, 17109817, 21307242, 30828084, 19782747, 12809676, 33815939
- PFN1: ExTRI2; PMID 33039053
- GBP2 (guanylate binding protein 2): ExTRI2; PMID 12221085
- BCL2L1: ExTRI2, TRRUST, TFactS, NTNU Curated, DoRothEA_A (245 up, 14 down); PMID 12226754, 14978135, 15756023, 15856023, 15986355, 16904634, 18223231, 20066113 and 350 more
- ZEB2: ExTRI2 (3 up, 0 down); PMID 28107418, 23185316, 16862183
- SDC2: ExTRI2 (4 up, 0 down); PMID 28031321, 31930596
- NFKBIZ: ExTRI2, TRRUST (26 up, 1 down); PMID 20220144, 12831461, 25876660, 30614571, 12565889, 30224457, 26711529, 15522867 and 20 more
- NFIA: ExTRI2; PMID 27994064
- MIR375: ExTRI2 (4 up, 1 down); PMID 29516639, 28119452, 29529473, 31164956
- FGFBP1: ExTRI2 (3 up, 2 down); PMID 23104116, 28710602, 24938357
- KHSRP: ExTRI2; PMID 29728998
- ZC3HAV1: ExTRI2; PMID 34274364
- PITX3: ExTRI2; PMID 21900559
- F3: ExTRI2, HTRI, TRRUST, TFactS, NTNU Curated, DoRothEA_A (68 up, 2 down); PMID 18226221, 11057875, 11157486, 19167713, 9867853, 12746898, 7929355, 7615158 and 70 more
- PLXNB1: ExTRI2; PMID 37901456
- GCH1: ExTRI2 (5 up, 0 down); PMID 15604419, 18423409, 17438682
- SOD1: ExTRI2 (3 up, 2 down); PMID 15317858, 37759979, 23318928, 32555166, 32457070, 25996379
- IL17RB: ExTRI2 (2 up, 0 down); PMID 25340344, 28421819
- EFHD2: ExTRI2 (2 up, 0 down); PMID 23700395, 19693767
- BCLAF1: ExTRI2; PMID 26794446, 21454709
- IRF1: ExTRI2, TRRUST, DoRothEA_A (30 up, 1 down); PMID 18694960, 12077266, 11739238, 15659797, 27923823, 34248923, 32087218, 8065917 and 31 more
- CCL13: ExTRI2, TRRUST; PMID 10049733, 22157716, 21778270
- LAMA3: ExTRI2 (2 up, 0 down); PMID 38049664, 31154396
- PSMD4: ExTRI2; PMID 29899863
- NPHS1: ExTRI2 (4 up, 2 down); PMID 21980157, 31638199, 29115406, 25411248, 28228401, 26160339
- RAP1A: ExTRI2 (4 up, 0 down); PMID 29764501, 35288557
- GHRHR: ExTRI2; PMID 32123064
- DSC2: ExTRI2; PMID 23652796
- MDM4 (MDM4 regulator of p53): ExTRI2; PMID 22338177, 36337050
- TP53BP1: ExTRI2; PMID 17039268
- MIR15B: ExTRI2; PMID 26931521
- MIR29A: ExTRI2 (2 up, 1 down); PMID 20564213, 37989415, 20144951
- HNRNPD: ExTRI2 (3 up, 0 down); PMID 35396527
- EIF2AK2: ExTRI2, GEREDB (3 up, 0 down); PMID 9333018
- CFD: ExTRI2; PMID 26687459
- MTDH: ExTRI2 (7 up, 1 down); PMID 29505090, 31054476, 19740331, 28927747, 30227879, 24855648, 26683226, 28404980
- HLA-DRA (major histocompatibility complex, class II, DR alpha): ExTRI2 (2 up, 0 down); PMID 16619292
- TRIM29: ExTRI2; PMID 27535224
- ANKRD2: ExTRI2 (2 up, 0 down); PMID 20442316
- NRF1: ExTRI2, TRRUST, NTNU Curated, Pavlidis2021 (7 up, 0 down); PMID 20587593, 36738378, 29801148, 38023353
- TGM1: ExTRI2 (5 up, 0 down); PMID 33841016, 26305102, 30317634
- PSME3: ExTRI2; PMID 26776519
- CCL19: ExTRI2, TRRUST, CytReg (12 up, 0 down); PMID 17182562, 25656506, 12820969, 19502791, 31523027, 22787206, 21368655, 19267394 and 2 more
- MIR9-1: ExTRI2; PMID 21572107, 19289835
- CALM2: ExTRI2; PMID 23963727
- SNHG16: ExTRI2; PMID 32436333
- OASL: ExTRI2; PMID 29959281
- MGMT: ExTRI2, TRRUST, GEREDB (21 up, 6 down); PMID 22675172, 17875738, 25460932, 26346978, 29705182, 26648123, 29480969, 30899372 and 15 more
- LPAR1: ExTRI2; PMID 34685560
- YBX3: ExTRI2 (2 up, 0 down); PMID 27588122
- FLT3LG: ExTRI2; PMID 24764515
- CADM1: ExTRI2 (4 up, 0 down); PMID 30837480, 24722448
- ABCC2: ExTRI2 (8 up, 4 down); PMID 24948812, 26292095, 23381786, 25890497, 33461143, 31976833, 29643332, 28216505 and 2 more
- SMAD7: ExTRI2, GEREDB (15 up, 9 down); PMID 10839991, 34560609, 18163503, 19266485, 22641218, 26975619, 15033458, 10995749 and 9 more
- CDK6: ExTRI2, TRRUST, DoRothEA_A (6 up, 2 down); PMID 18504428, 36254600, 15176996, 32645343, 28127258
- PRMT5 (protein arginine methyltransferase 5): ExTRI2 (8 up, 0 down); PMID 28087667, 30941147, 31123343, 38156384, 34345285
- PVR: ExTRI2; PMID 23349877
- CD80: ExTRI2, TRRUST, SIGNOR (44 up, 2 down); PMID 11359799, 12860928, 35597525, 15147565, 24107715, 30072102, 10910920, 8642282 and 32 more
- PAX8: ExTRI2 (2 up, 0 down); PMID 29407436, 30186235
- CP: ExTRI2 (2 up, 0 down); PMID 20727382, 35663475
- DNMT3A: ExTRI2; PMID 29320732
- SQSTM1: ExTRI2 (4 up, 0 down); PMID 28222108, 17002577, 27467530
- IRF7: ExTRI2, HTRI, TRRUST, DoRothEA_A (13 up, 1 down); PMID 11877397, 15265881, 16982926, 11711629, 22653339, 33255528, 34350857, 28077651 and 4 more
- AHRR: ExTRI2; PMID 11423533
- ITGAL: ExTRI2; PMID 11781564, 34191232
- TIMP1 (TIMP metallopeptidase inhibitor 1): ExTRI2, TRRUST, DoRothEA_A (22 up, 4 down); PMID 14600595, 21098019, 31632276, 37269543, 30243070, 27353028, 30035371, 26824076 and 22 more
- STAT3: ExTRI2, TRRUST (20 up, 5 down); PMID 25040843, 28089769, 27128654, 31841993, 19728335, 23402362, 21467030, 20520770 and 18 more
- COMMD7 (COMM domain containing 7): ExTRI2 (2 up, 0 down); PMID 27129158
- TYMS: ExTRI2 (4 up, 0 down); PMID 26850372, 23429291
- TAGLN2: ExTRI2; PMID 28821818
- CCDC8: ExTRI2; PMID 20065107
- CTSL (cathepsin L): ExTRI2; PMID 25629551, 16928772, 26876299
- USP24: ExTRI2 (2 up, 0 down); PMID 24286619, 38056575
- XIAP: ExTRI2, TRRUST, DoRothEA_A (16 up, 3 down); PMID 15041463, 15756023, 18223231, 18566231, 18761050, 14739605, 16157589, 16453001 and 19 more
- SPRY1: ExTRI2 (2 up, 1 down); PMID 20813052, 29228449, 27533779, 23469214
- TFRC: ExTRI2 (3 up, 0 down); PMID 18519569, 9747720, 35625673, 27384479, 23764397
- CYBB: ExTRI2, GEREDB (23 up, 3 down); PMID 16407283, 18523147, 33615888, 25752509, 33757467, 23306835, 23386616, 36996623 and 13 more
- MIR598: ExTRI2; PMID 29062067
- SLC9A3: ExTRI2; PMID 23034941
- MIR494: ExTRI2; PMID 28427186
- SUMO4: NTNU Curated; PMID 19222990
- MDK: ExTRI2 (3 up, 0 down); PMID 18275606, 35476724
- MOB1A: ExTRI2; PMID 10409110
- RCHY1: ExTRI2; PMID 35366056
- AQP8: ExTRI2; PMID 32705263
- KRT18: ExTRI2; PMID 26280121
- SRSF5: ExTRI2; PMID 32999004
- MIR150: ExTRI2 (2 up, 0 down); PMID 32360624, 26935950
- ATP2A3: ExTRI2; PMID 29279319
- USP16: ExTRI2; PMID 31888715
- AIM2: ExTRI2 (4 up, 0 down); PMID 29844574, 29510138, 34006824, 36417102, 27058421
- CREB3: ExTRI2, TRRUST (3 up, 0 down); PMID 17296613, 25077563
- KCNJ11: ExTRI2 (2 up, 0 down); PMID 29108994
- KRT1: ExTRI2; PMID 21068754
- LEP: ExTRI2 (10 up, 0 down); PMID 32698160, 29405970, 29018059, 22527934, 19023096, 29806975
- IL21: ExTRI2 (2 up, 0 down); PMID 20639489, 19617351, 24166135
- P2RY12: ExTRI2 (2 up, 0 down); PMID 35241769, 34748820
- NEDD4: ExTRI2 (3 up, 0 down); PMID 31690112, 16928772, 28128446
- SVIL (supervillin): ExTRI2 (2 up, 0 down); PMID 34480249
- IRF8: ExTRI2; PMID 18316378
- ABCC8: ExTRI2 (2 up, 0 down); PMID 37848729, 29617457
- SLC16A3: ExTRI2 (4 up, 2 down); PMID 25406319, 28865453, 31711985, 23860378, 31271899, 29248131
- GLS2: ExTRI2; PMID 37325614
- CCL8 (C-C motif chemokine ligand 8): ExTRI2; PMID 28847568
- CSF1: ExTRI2, TRRUST, CytReg, DoRothEA_A (34 up, 7 down); PMID 18566389, 11949945, 10919279, 21106671, 21825016, 9278333, 1883525, 15792809 and 24 more
- PRKCA: ExTRI2 (3 up, 0 down); PMID 30450849, 15914563, 25520937, 24730061, 22214923
- IGHG3: ExTRI2 (2 up, 0 down); PMID 10878352, 15383579
- HMGB1: ExTRI2 (32 up, 10 down); PMID 30887719, 33575082, 31288145, 21617575, 29323707, 25548221, 24447680, 34704526 and 32 more
- ANXA4: ExTRI2; PMID 33761465, 12960510
- RO60: ExTRI2; PMID 35909659
- RIPK2: ExTRI2, TRRUST, DoRothEA_A (8 up, 0 down); PMID 19693652, 23918989, 37914353, 32561685, 11551959
- PRKD1: ExTRI2 (2 up, 0 down); PMID 26230914
- CNR1: ExTRI2 (3 up, 0 down); PMID 18287809, 21525939, 25704169
- IRAK4: ExTRI2; PMID 21644032, 35634951
- BANP: ExTRI2; PMID 18981184
- PTPN3: ExTRI2 (2 up, 0 down); PMID 33137650
- PTHLH: ExTRI2, TRRUST, DoRothEA_A (6 up, 0 down); PMID 17554373, 22451941, 23577181, 27040945, 15450387, 18089816
- DUSP19: ExTRI2; PMID 31813339
- HCAR2: ExTRI2 (2 up, 1 down); PMID 25320346, 29066482, 36235813
- MSRA: ExTRI2; PMID 33658823
- PPM1D: ExTRI2 (7 up, 2 down); PMID 29367109, 20007970, 27207279, 22037577, 22201816, 34930892
- ST8SIA1: ExTRI2 (4 up, 0 down); PMID 29698439, 23626833
- WNT10A: ExTRI2 (2 up, 0 down); PMID 22451941, 19619491, 27144394, 11279141
- NCR1: ExTRI2; PMID 19229052
- JUND: ExTRI2 (2 up, 0 down); PMID 11526502, 15226448
- CXCL5: ExTRI2, HTRI, TRRUST, CytReg, DoRothEA_A (20 up, 0 down); PMID 11559712, 24337575, 32416730, 20811049, 21282514, 34237033, 31636124, 27737879 and 11 more
- SERPINB9: ExTRI2 (3 up, 0 down); PMID 12177049, 22167597
- DEFB103B: ExTRI2 (8 up, 0 down); PMID 36985716, 23300722, 19523197, 37525428, 26417692, 17617590, 21071608, 21048787 and 1 more
- BIRC5: ExTRI2, TRRUST, DoRothEA_A (16 up, 2 down); PMID 17553314, 14739605, 20126979, 21219576, 28139689, 24804677, 15880597, 15729715 and 18 more
- MYCN: ExTRI2 (3 up, 0 down); PMID 24213573, 29581860, 20025076
- MBP: ExTRI2; PMID 12175864, 16435391
- ACTA2: ExTRI2 (4 up, 2 down); PMID 26722396, 31797546, 17640975, 26845355, 32070876, 26940740, 34379869
- RB1: ExTRI2 (2 up, 0 down); PMID 20111699, 27553713
- SND1: ExTRI2 (4 up, 0 down); PMID 23160072, 26351803, 26323317
- CARD11: ExTRI2; PMID 26546572, 29891112, 22397314, 28115366, 30071522, 36446869
- TNFRSF9: ExTRI2, TRRUST (5 up, 0 down); PMID 12706838, 20181891, 25019989, 18276843, 31288851, 28789924
- IL17F (interleukin 17F): ExTRI2 (2 up, 0 down); PMID 28537453, 19170127
- FSHR: ExTRI2 (2 up, 0 down); PMID 31102283, 34971586
- REN: ExTRI2, NTNU Curated (3 up, 2 down); PMID 15857826, 25343458
- KDM6B: ExTRI2 (4 up, 0 down); PMID 29254296, 18650421, 28487543, 22252741, 38055393
- PKNOX1: ExTRI2 (2 up, 0 down); PMID 26453063
- ODC1: ExTRI2 (3 up, 0 down); PMID 15240510, 33542926, 36061341, 22579641, 17234720
- POU2F1: ExTRI2; PMID 31002917
- KIRREL2: ExTRI2 (4 up, 0 down); PMID 19703278, 21980157
- GUCY2C: ExTRI2; PMID 16618413
- MIR372: ExTRI2; PMID 28298306
- GNPNAT1: ExTRI2; PMID 35883652
- DRD2: ExTRI2, TRRUST, NTNU Curated (3 up, 0 down); PMID 17317773, 18354387, 11818506, 17869311, 22232965, 17960767, 30114693
- COL5A1: ExTRI2; PMID 34687046
- ITGB1: ExTRI2 (17 up, 1 down); PMID 30399378, 12517943, 25672477, 25289898, 17038637, 19903458, 24584670, 23883667 and 6 more
- CASP3 (caspase 3): ExTRI2, TRRUST (30 up, 11 down); PMID 20056115, 25910628, 30655851, 31813339, 31864713, 20035051, 21751149, 33280472 and 47 more
- ACTN4: ExTRI2 (2 up, 0 down); PMID 29706658, 30879239, 35756932
- TAP1: ExTRI2, TRRUST (3 up, 0 down); PMID 18694960, 27650182, 7699330
- TERF2IP: ExTRI2; PMID 20622870
- CHST2 (carbohydrate sulfotransferase 2): ExTRI2 (4 up, 0 down); PMID 22446378, 18849568
- PIM3: ExTRI2; PMID 28833639
- NOX5 (NADPH oxidase 5): ExTRI2, TRRUST (4 up, 0 down); PMID 22348975, 21750116
- PTGER3: ExTRI2 (2 up, 0 down); PMID 25333975, 36900191
- AKIRIN2: ExTRI2; PMID 35413928
- AKT1: ExTRI2, TRRUST, DoRothEA_A (8 up, 3 down); PMID 18031796, 14580677, 35702106, 12052823, 36672142, 28054586, 23402310, 33411212 and 1 more
- SLC20A1: ExTRI2 (3 up, 0 down); PMID 30755642, 19243600, 38139044
- DMBT1: ExTRI2; PMID 17548659, 20824812
- PRAP1 (proline rich acidic protein 1): ExTRI2; PMID 24340014, 31346317, 19165610, 28323005
- TSC2: ExTRI2; PMID 21987722
- GALK1: GEREDB; PMID 10760563
- IL17C: ExTRI2, HTRI, TRRUST, CytReg, DoRothEA_A (15 up, 0 down); PMID 21628458, 37263138, 29203240, 23892590, 23944933, 36130829, 36865346
- SRD5A2: ExTRI2 (2 up, 0 down); PMID 27197599, 25700986
- MICA: ExTRI2, TRRUST, GEREDB, DoRothEA_A (3 up, 0 down); PMID 15494508, 22170063, 10852384, 30013574, 25921632, 36754452, 17405908
- MYLK: ExTRI2, NTNU Curated (13 up, 0 down); PMID 16474009, 33826658, 26948423, 30711488, 26287999
- CCL22: ExTRI2, TRRUST, CytReg (47 up, 6 down); PMID 17018379, 12820969, 19122653, 21085923, 33264064, 16932746, 32278046, 33710805 and 30 more
- BCL11B (BCL11 transcription factor B): ExTRI2; PMID 25613934
- SLFN12: ExTRI2 (3 up, 0 down); PMID 17434208, 37215993
- ENO2 (enolase 2): ExTRI2; PMID 37935328
- INHBE: ExTRI2 (2 up, 0 down); PMID 25432175
- SOX10: ExTRI2; PMID 23392668
- CFHR1: ExTRI2; PMID 35527665
- GPBAR1: ExTRI2; PMID 36755021
- OSCAR: ExTRI2; PMID 23817038
- ANGPTL4: ExTRI2 (3 up, 0 down); PMID 30518876, 35224159, 23443317
- BIRC3: ExTRI2, HTRI, TRRUST, NTNU Curated, DoRothEA_A (130 up, 5 down); PMID 18226221, 10733571, 11297551, 11880364, 12010810, 19343319, 15231833, 15723831 and 175 more
- MIR708: ExTRI2; PMID 25704289
- ITGB3: ExTRI2 (6 up, 0 down); PMID 16293568, 24647813, 16370314, 25979232, 11891271, 35625673, 36446766
- SAMHD1: ExTRI2 (3 up, 0 down); PMID 37213666
- STARD10: ExTRI2; PMID 35959888, 30611309
- KCTD15: ExTRI2; PMID 34521919
- AICDA: ExTRI2 (35 up, 1 down); PMID 17242162, 14978013, 30333118, 23181381, 17404578, 25849121, 18691581, 20878190 and 19 more
- FGFR1: ExTRI2 (4 up, 0 down); PMID 37993879, 31671754
- ADAM9: ExTRI2; PMID 32210761
- MIR503: ExTRI2; PMID 28343379
- PPIF: ExTRI2; PMID 37949231
- PPIB: ExTRI2; PMID 35379924
- ATF6: ExTRI2; PMID 34971586
- SYK: ExTRI2 (5 up, 0 down); PMID 15501956, 31174059, 28502904, 10574981, 29574093, 30713566, 23220195
- STAT4: ExTRI2, TRRUST (5 up, 0 down); PMID 17046972, 33371207, 7767238
- NR0B2: ExTRI2, NTNU Curated (3 up, 0 down); PMID 19322021, 24343129, 26781335
- LGALS7 (galectin 7): ExTRI2 (2 up, 0 down); PMID 23967302
- EGR1: ExTRI2, TRRUST, TFactS, DoRothEA_A (18 up, 4 down); PMID 21983014, 19276347, 17967787, 28881635, 31489800, 25553923, 10399797, 15616591 and 9 more
- SLC38A2: ExTRI2; PMID 36209111
- CD44: ExTRI2 (23 up, 1 down); PMID 23226410, 25184276, 26918621, 25094049, 18600306, 36982699, 26987843, 10429136 and 19 more
- MYOC: ExTRI2 (2 up, 0 down); PMID 26396484
- PANX1: ExTRI2; PMID 32312847
- FGF2: ExTRI2 (31 up, 2 down); PMID 23232059, 22872788, 31088682, 15142448, 23331079, 22323467, 18234850, 26811540 and 14 more
- ASPN: ExTRI2 (3 up, 0 down); PMID 28646230
- SLC17A5: ExTRI2; PMID 33542926
- S100A16: ExTRI2; PMID 33921267
- GRIN1: ExTRI2, TRRUST (3 up, 0 down); PMID 15950782, 14970236
- IGHE: ExTRI2 (10 up, 0 down); PMID 9317131, 10510379, 9712038, 15694375, 8977531, 21875545, 9973418, 10971477 and 2 more
- SLURP1: ExTRI2; PMID 28494644
- CHP1: ExTRI2; PMID 18158642
- ZFP36: ExTRI2 (10 up, 2 down); PMID 23212617, 28287161, 19925787, 19435930, 22437419, 19654331, 30420441
- RASSF5: ExTRI2; PMID 32690868, 26986513
- PPARGC1B: ExTRI2 (2 up, 1 down); PMID 27705798, 33423158, 22351927, 30423026
- BDKRB1: ExTRI2, TRRUST (11 up, 0 down); PMID 15705059, 9593764, 22092568, 29574744, 10614986, 12063295, 19661485
- XRCC5 (X-ray repair cross complementing 5): ExTRI2 (6 up, 0 down); PMID 12324457, 31473257, 17031478, 33979621
- TAB2: ExTRI2; PMID 34331613, 25580008
- MYH7: ExTRI2 (2 up, 0 down); PMID 24855642
- IHH: ExTRI2; PMID 37256934
- ASNSD1: ExTRI2; PMID 37274069
- ABCC1: ExTRI2 (8 up, 0 down); PMID 29115482, 27878697, 34933679, 19856104, 33775688, 37303491
- MIR200B: ExTRI2 (2 up, 0 down); PMID 26433127
- B2M: ExTRI2, TFactS, SIGNOR (5 up, 0 down); PMID 12480693, 22987393
- TACSTD2: ExTRI2 (2 up, 0 down); PMID 33705682
- TNFSF4: ExTRI2 (2 up, 0 down); PMID 23791017, 19220210, 27492902, 24091983
- DEFB1 (defensin beta 1): ExTRI2 (2 up, 1 down); PMID 23870035, 19460328, 28178273
- GADD45B: ExTRI2, TFactS, NTNU Curated (21 up, 3 down); PMID 12162804, 26441517, 15797874, 21796632, 23329662, 16167336, 18576389, 15642734 and 21 more
- GLI2: ExTRI2; PMID 8168100, 21454528
- OGDHL: ExTRI2; PMID 38174113
- USP38: ExTRI2; PMID 37953295
- TNFSF11: ExTRI2 (36 up, 1 down); PMID 33114380, 22034096, 30711250, 19728335, 31579816, 26191332, 34358809, 26207027 and 28 more
- MMP11: ExTRI2; PMID 28107418
- CD86: ExTRI2, TRRUST, DoRothEA_A (47 up, 2 down); PMID 15895390, 15949284, 18929846, 19164127, 10586028, 12603604, 10910920, 19043204 and 37 more
- APEX1: ExTRI2 (3 up, 0 down); PMID 23525727, 33410354
- MCAM: ExTRI2 (2 up, 0 down); PMID 24767106, 17320204
- IRAK2: ExTRI2 (4 up, 2 down); PMID 20937840, 17039268, 31191251, 19723087, 22685674, 33194960
- MUC4: ExTRI2 (3 up, 0 down); PMID 36615255, 26010124
- PDGFA: ExTRI2 (5 up, 0 down); PMID 37756381, 10195928, 14573617, 22217202
- LYN: ExTRI2; PMID 15501956
- FBXO32: ExTRI2 (9 up, 0 down); PMID 28930190, 17131360, 35448536, 23038752, 24453411, 32843684, 16928772, 21300557 and 2 more
- RARRES2: ExTRI2; PMID 28931177
- HSPA5: ExTRI2 (4 up, 3 down); PMID 30315526, 30968152, 30770792, 37858840, 19736567, 35151644, 34971586, 29849883
- GLUD1: ExTRI2; PMID 33542926
- AXIN2: ExTRI2; PMID 30166344
- MARCKSL1: ExTRI2; PMID 11483670
- MALAT1: ExTRI2 (3 up, 0 down); PMID 27434861, 31042084, 30940658, 31639408, 25844669
- PIR: ExTRI2; PMID 21801495
- IKBKG: ExTRI2 (3 up, 1 down); PMID 37847185, 17041755, 37436447, 32515250, 23622185, 30561520, 25580008, 28515148 and 1 more
- ATG12: ExTRI2; PMID 31683603
- SNCA: ExTRI2 (4 up, 2 down); PMID 30071596, 37199240, 28769786, 34508096, 34454938, 21417633
- ENPP2: ExTRI2 (2 up, 0 down); PMID 38201482, 20356387, 15930494
- H2AJ (H2A.J histone): ExTRI2; PMID 31906036
- MSTN: ExTRI2 (12 up, 3 down); PMID 24145431, 28928419, 21282204, 19218333, 24454989, 17261282, 34212132, 28556540 and 5 more
- EIF3J: ExTRI2 (2 up, 0 down); PMID 37515335
- DEFB4B: ExTRI2, DoRothEA_A (4 up, 0 down); PMID 11207625, 12682256, 15494486, 16301652, 10603376, 15272231
- GGT1: ExTRI2; PMID 18996094
- ACSL1 (acyl-CoA synthetase long chain family member 1): ExTRI2 (3 up, 0 down); PMID 36054206, 28359761
- ABCB1: ExTRI2, TRRUST, TFactS, NTNU Curated, DoRothEA_A (111 up, 27 down); PMID 19763573, 18234965, 12527911, 10026303, 29693201, 20858479, 29456667, 32299816 and 117 more
- SLC2A6: ExTRI2; PMID 32512041
- SYT17: ExTRI2; PMID 31296663
- TRIM52: ExTRI2; PMID 29089476
- REXO2: ExTRI2; PMID 19502793, 34632498
- CH25H: ExTRI2 (2 up, 0 down); PMID 34551004, 31083674
- PTAFR: ExTRI2, TRRUST (9 up, 0 down); PMID 11502209, 24612488, 9297561, 7802642, 10403752, 36682417, 15576632, 11171098 and 1 more
- CREB1: ExTRI2, NTNU Curated (7 up, 3 down); PMID 20137375, 10585438, 29083535, 29104484, 11988318, 26635523, 23407882, 12471138
- SLC6A8: ExTRI2; PMID 33990217, 37089447
- COL18A1: ExTRI2 (3 up, 0 down); PMID 25902165
- VCAM1 (vascular cell adhesion molecule 1): ExTRI2, HTRI, TRRUST, TFactS, NTNU Curated, DoRothEA_A (533 up, 16 down); PMID 10496926, 16249517, 10329958, 10946302, 11359843, 16317091, 16385502, 19281832 and 488 more
- LAMB2: ExTRI2; PMID 30597146
- MMP12: ExTRI2, TRRUST (4 up, 0 down); PMID 20051654, 29891820
- GDF15 (growth differentiation factor 15): ExTRI2, HTRI, NTNU Curated (4 up, 0 down); PMID 15757899, 26752615, 28891811, 27771295
- FOXC2: ExTRI2 (2 up, 0 down); PMID 25289898, 12221085
- PERP: ExTRI2; PMID 34649141
- DHX15: ExTRI2; PMID 37101128
- IER3: ExTRI2, HTRI, TRRUST, SIGNOR, DoRothEA_A (12 up, 1 down); PMID 12360408, 9703517, 11244505, 12586626, 27063893, 11934837, 14592999, 12356731 and 8 more
- CNR2 (cannabinoid receptor 2): ExTRI2 (2 up, 0 down); PMID 11483210, 25704169, 21525939
- LINC00665: ExTRI2 (5 up, 0 down); PMID 35993712, 32083756
- MUC7: ExTRI2; PMID 16778149
- DEFB114: ExTRI2; PMID 34619281
- SSTR2 (somatostatin receptor 2): ExTRI2; PMID 33402692
- BACH2: ExTRI2 (2 up, 0 down); PMID 26522720
- GJA3: ExTRI2 (2 up, 0 down); PMID 20110337
- VEGFB: ExTRI2; PMID 36184517
- IL18R1: ExTRI2; PMID 25475966
- IAPP: ExTRI2 (4 up, 0 down); PMID 21589925, 21116608, 33934404
- USF2: NTNU Curated (2 up, 0 down); PMID 20410211
- RNF183: ExTRI2 (2 up, 1 down); PMID 35715412, 35121737
- GJB2: ExTRI2 (2 up, 0 down); PMID 30710344, 19047647
- CTH: ExTRI2 (8 up, 1 down); PMID 29044685, 26631093, 31984539, 24866963, 23872072, 23877364
- COPS8: ExTRI2; PMID 28423737
- BTRC: ExTRI2 (4 up, 0 down); PMID 34197030, 27476970, 19843862
- LY96 (lymphocyte antigen 96): ExTRI2 (4 up, 1 down); PMID 19201903, 20092898, 25620076, 15240737
- MIR3142HG: ExTRI2; PMID 30619270
- CXCL9 (C-X-C motif chemokine ligand 9): ExTRI2, TFactS, CytReg (29 up, 1 down); PMID 19157479, 12403783, 20119859, 12946268, 15154616, 22676364, 12226082, 32198421 and 14 more
- NLRC5: ExTRI2 (3 up, 0 down); PMID 37738976, 25820389, 25919455
- PRRT2: ExTRI2 (2 up, 1 down); PMID 25990241, 15616014, 32646046, 24244864
- CXCL1: ExTRI2, TRRUST, TFactS, CytReg, DoRothEA_A (77 up, 4 down); PMID 10530453, 15958549, 11112786, 16040075, 16617094, 25734337, 16799643, 16825293 and 81 more
- SPHK1: ExTRI2; PMID 37533407, 31985036
- OGA: ExTRI2; PMID 34384759
- PDGFRB: NTNU Curated; PMID 19763735
- CD79A: ExTRI2 (2 up, 0 down); PMID 11369700, 21985363, 32616919
- PAX7: ExTRI2; PMID 24084740
- AEBP1 (AE binding protein 1): ExTRI2; PMID 33992709
- DDAH2: ExTRI2 (2 up, 0 down); PMID 33335577
